hexane-6-keto-1,3,4,6-tetracarboxylate (cpd24814) in ModelSEED biochemistry

formula C10H8O9, charge -4, mass 276.0; SMILES O=C([O-])CCC(C(=O)[O-])C(CC(=O)C(=O)[O-])C(=O)[O-]; InChIKey OMGXVAYOASVJMO-UHFFFAOYSA-J

MetaCyc CPD-7640

Formed in:
- hexane-6-ol-1,3,4,6-tetracarboxylate => 2 H+ + hexane-6-keto-1,3,4,6-tetracarboxylate (rxn24625)
Consumed in:
- H2O + hexane-6-keto-1,3,4,6-tetracarboxylate => CO2 + 2 H+ + pentane-1,3,4,5-tetracarboxylate (rxn24624)